A KEGG ortholog group

Functional classification:
  KEGG Orthology (KO) > Brite Hierarchies > Protein families: metabolism > Protein kinases
  KEGG Orthology (KO) > Brite Hierarchies > Protein families: signaling and cellular processes > Two-component system
  Protein kinases > Histidine kinases > Other
  Two-component system > Other families > Unclassified

Name of this ortholog: two-component system, sensor histidine kinase ChiS
KEGG ortholog K19694
Symbol: chiS

Cross-references:
  COG: COG0642 COG0745
  GO: 0000155

References:
  Yamamoto S et al. Regulation of natural competence by the orphan two-component system sensor kinase ChiS involves a non-canonical transmembrane regulator in Vibrio cholerae. Mol Microbiol 91:326-47 (2014) doi:10.1111/mmi.12462
